Equation: L-glutaminyl-[ribosomal protein uL3] + S-adenosyl-L-methionine = N(5)-methyl-L-glutaminyl-[ribosomal protein uL3] + S-adenosyl-L-homocysteine + H(+)
Left side:
- L-glutaminyl-[ribosomal protein uL3]: GENERIC:11063; reactive part L-glutamine residue (CHEBI:30011)
- S-adenosyl-L-methionine [S-adenosyl-L-methionine zwitterion]: CHEBI:59789; formula C15H23N6O5S, charge 1; SMILES C[S+](CC[C@H]([NH3+])C(=O)[O-])C[C@H]1O[C@@H](n2cnc3c(N)ncnc32)[C@H](O)[C@@H]1O
Right side:
- N(5)-methyl-L-glutaminyl-[ribosomal protein uL3]: GENERIC:11064; reactive part N(5)-methyl-L-glutamine residue (CHEBI:61891)
- S-adenosyl-L-homocysteine [S-adenosyl-L-homocysteine zwitterion]: CHEBI:57856; formula C14H20N6O5S, charge 0; SMILES Nc1ncnc2c1ncn2[C@@H]1O[C@H](CSCC[C@H]([NH3+])C(=O)[O-])[C@@H](O)[C@H]1O
- H(+) [hydron]: CHEBI:15378; formula H, charge 1; SMILES [H+]
Reaction SMILES (left to right): *N[C@@H](CCC(N)=O)C(*)=O.C[S+](CC[C@H]([NH3+])C(=O)[O-])C[C@H]1O[C@@H](N2C=NC3=C2N=CN=C3N)[C@H](O)[C@@H]1O>>*N[C@@H](CCC(=O)NC)C(*)=O.NC1=NC=NC2=C1N=CN2[C@@H]1O[C@H](CSCC[C@H]([NH3+])C(=O)[O-])[C@@H](O)[C@H]1O.[H+]
Status: approved, chemically balanced.
Specific form of: L-glutaminyl-[protein] + S-adenosyl-L-methionine = N(5)-methyl-L-glutaminyl-[protein] + S-adenosyl-L-homocysteine + H(+) (RHEA:57452)

Enzymes curated in Swiss-Prot (22 proteins, 22 organisms):
- Escherichia coli (strain K12): prmB (P39199; experimental; PMID:11847124)
- Aliivibrio fischeri (strain ATCC 700601 / ES114) (Vibrio fischeri): prmB (Q5E3U5; by sequence model)
- Bordetella pertussis (strain Tohama I / ATCC BAA-589 / NCTC 13251): prmB (Q7VXJ6; by sequence model)
- Bradyrhizobium diazoefficiens (strain JCM 10833 / BCRC 13528 / IAM 13628 / NBRC 14792 / USDA 110): prmB (Q89DG5; by sequence model)
- Burkholderia pseudomallei (strain K96243): prmB (Q63SZ9; by sequence model)
- Francisella tularensis subsp. tularensis (strain SCHU S4 / Schu 4): prmB (Q5NEL0; by sequence model)
- Haemophilus influenzae (strain ATCC 51907 / DSM 11121 / KW20 / Rd): prmB (P45106; by sequence model)
- Neisseria gonorrhoeae (strain ATCC 700825 / FA 1090): prmB (Q5F783; by sequence model)
- Neisseria meningitidis serogroup A / serotype 4A (strain DSM 15465 / Z2491): prmB (Q9JTA1; by sequence model)
- Neisseria meningitidis serogroup B (strain ATCC BAA-335 / MC58): prmB (Q9JYC0; by sequence model)
- Pasteurella multocida (strain Pm70): prmB (Q9CNN7; by sequence model)
- Pseudomonas aeruginosa (strain ATCC 15692 / DSM 22644 / CIP 104116 / JCM 14847 / LMG 12228 / 1C / PRS 101 / PAO1): prmB (Q9I347; by sequence model)
- Salmonella typhi: prmB (P0A294; by sequence model)
- Salmonella typhimurium (strain LT2 / SGSC1412 / ATCC 700720): prmB (P0A293; by sequence model)
- Shewanella oneidensis (strain ATCC 700550 / JCM 31522 / CIP 106686 / LMG 19005 / NCIMB 14063 / MR-1): prmB (Q8ECQ4; by sequence model)
- Shigella dysenteriae serotype 1 (strain Sd197): prmB (Q32DK7; by sequence model)
- Vibrio anguillarum (strain ATCC 68554 / 775) (Listonella anguillarum): prmB (P39200; by sequence model)
- Vibrio cholerae serotype O1 (strain ATCC 39315 / El Tor Inaba N16961): prmB (Q9KQ83; by sequence model)
- Xanthomonas campestris pv. campestris (strain ATCC 33913 / DSM 3586 / NCPPB 528 / LMG 568 / P 25): prmB (Q8P7Q8; by sequence model)
- Xylella fastidiosa (strain 9a5c): prmB (Q9PDL1; by sequence model)
- Xylella fastidiosa (strain Temecula1 / ATCC 700964): prmB (Q87DS5; by sequence model)
- Yersinia pestis: prmB (Q0WDE1; by sequence model)

Literature: PMID:11847124

Enzyme classification: EC 2.1.1.298, ribosomal protein uL3 N(5)-glutamine methyltransferase
Gene Ontology function: GO:0036009 protein-glutamine N-methyltransferase activity
Cross-references: EcoCyc RXN0-1241; MetaCyc RXN0-1241
Rhea entry RHEA:45020.
